Rhpn2 (MGI:MGI:1289234)
GO-CAM causal activity model. Organism: Mus musculus.

Annotated activities:
- Rhpn2 has no recorded molecular function [no data found: GO_REF:0000015]
- Rhpn2 acts causally upstream of or within glomerular filtration [genetic interaction: PMID 25071083]